role of erbb2 in signal transduction and oncology

Organism: Homo sapiens
Source: BioCarta (as imported by the Pathway Interaction Database) her2pathway

Steps (the source gives no order; links and order are inferred where one step's product is used by another):

1. Complex assembly
Equation: 2 IL-6 (IL6) [extracellular region] + IL-6R-alpha/IL-6R-alpha/GP130/GP130/ERBB2 → IL-6/IL-6/IL-6R-alpha/IL-6R-alpha/GP130/GP130/ERBB2
Where:
  IL-6R-alpha/IL-6R-alpha/GP130/GP130/ERBB2 = complex of 2 IL-6R-alpha (IL6R), 2 gp130 (LRPPRC), ERBB2
  IL-6/IL-6/IL-6R-alpha/IL-6R-alpha/GP130/GP130/ERBB2 = complex of 2 gp130 (LRPPRC), 2 IL-6R-alpha (IL6R), 2 IL-6 (IL6), ERBB2
Followed by: step 2

2. Complex assembly
Equation: IL-6/IL-6/IL-6R-alpha/IL-6R-alpha/GP130/GP130/ERBB2 → ERBB2 {active} + IL-6/IL-6/IL-6R-alpha/IL-6R-alpha/GP130/GP130
Where:
  IL-6/IL-6/IL-6R-alpha/IL-6R-alpha/GP130/GP130 = complex of 2 gp130 (LRPPRC), 2 IL-6R-alpha (IL6R), 2 IL-6 (IL6)
Followed by: step 3, step 5

3. Complex assembly
Equation: ERBB2 {active} + ERBB3 → ERBB2/ERBB3 {active}
Where:
  ERBB2/ERBB3 {active} = complex of ERBB3, ERBB2
Followed by: step 4

4.
Equation: SHC/GRB2/SOS-1 → SHC/GRB2/SOS-1 {active}
Catalysed by: ERBB2/ERBB3 {active}
Where:
  SHC/GRB2/SOS-1 = complex of GRB2, SHC (SHC1), Sos1
  SHC/GRB2/SOS-1 {active} = complex of GRB2, SHC (SHC1), Sos1
Followed by: step 9

5. Complex assembly
Equation: IL-6/IL-6/IL-6R-alpha/IL-6R-alpha/GP130/GP130 + JAKs → IL-6/IL-6/IL-6R-alpha/IL-6R-alpha/GP130/GP130/JAKS
Where:
  JAKs = any of JAK2, JAK1, JAK3
  IL-6/IL-6/IL-6R-alpha/IL-6R-alpha/GP130/GP130/JAKS = complex of 2 gp130 (LRPPRC), JAKs, 2 IL-6R-alpha (IL6R), 2 IL-6 (IL6)
Followed by: step 6

6.
Equation: STAT3 → STAT3 {active}
Catalysed by: IL-6/IL-6/IL-6R-alpha/IL-6R-alpha/GP130/GP130/JAKS

7. Complex assembly
Equation: ERBB ligand [extracellular region] + ERBB2/ERBB 1/3/4 → ERBB ligand/ERBB2/ERBB 1/3/4
Where:
  ERBB2/ERBB 1/3/4 = complex of ERBB2, ERBB 1/3/4
  ERBB 1/3/4 = any of ERBB4, ERBB3, ERBB1 (EGFR)
  ERBB ligand/ERBB2/ERBB 1/3/4 = complex of ERBB2 {active}, ERBB ligand, ERBB 1/3/4 {active}
  ERBB 1/3/4 {active} = any of ERBB4, ERBB3, ERBB1 (EGFR)
Followed by: step 8

8.
Equation: SHC/GRB2/SOS-1 → SHC/GRB2/SOS-1 {active}
Catalysed by: ERBB ligand/ERBB2/ERBB 1/3/4
Followed by: step 9

9.
Equation: RAS (HRAS) + gtp → RAS (HRAS) {active} + guanosine diphosphate
Catalysed by: SHC/GRB2/SOS-1 {active}
Followed by: step 17, step 10

10.
Equation: RAF1 → RAF1 {active}
Catalysed by: RAS (HRAS) {active}
Followed by: step 11

11.
Equation: MEK2 (MAP2K2) + MEK1 (MAP2K1) → MEK1 (MAP2K1) {active} + MEK2 (MAP2K2) {active}
Catalysed by: RAF1 {active}
Followed by: step 12

12.
Equation: ERK1 (MAPK3) + ERK2 (MAPK1) → ERK1 (MAPK3) {active} [cytoplasm] + ERK2 (MAPK1) {active} [cytoplasm]
Catalysed by: MEK1 (MAP2K1) {active} | MEK2 (MAP2K2) {active}
Followed by: step 13

13. Transport
Equation: ERK1 (MAPK3) {active} [cytoplasm] + ERK2 (MAPK1) {active} [cytoplasm] → ERK2 (MAPK1) {active} [nucleus] + ERK1 (MAPK3) {active} [nucleus]
Followed by: step 14

14.
Equation: ER alpha (ESR1) → ER alpha (ESR1) {active}
Location: nucleus
Catalysed by: ERK1 (MAPK3) {active} | ERK2 (MAPK1) {active}
Followed by: step 15

15. Complex assembly
Equation: p300 (EP300) + 2 ER alpha (ESR1) {active} + GRIP1 + CARM1 → ER alpha/ER alpha/GRIP1/CARM1/p300
Location: nucleus
Where:
  ER alpha/ER alpha/GRIP1/CARM1/p300 = complex of p300 (EP300), 2 ER alpha (ESR1) {active}, GRIP1, CARM1
Followed by: step 16

16. Gene expression
Activators (+): ER alpha/ER alpha/GRIP1/CARM1/p300 [nucleus]

17.
Equation: PI3K → PI3K {active}
Catalysed by: RAS (HRAS) {active}
Where:
  PI3K = complex of PI3K regulatory subunit polypeptide 1 (PIK3R1), phosphatidylinositol-4,5-bisphosphate 3-kinase (PIK3CA)
  PI3K {active} = complex of PI3K regulatory subunit polypeptide 1 (PIK3R1), phosphatidylinositol-4,5-bisphosphate 3-kinase (PIK3CA)
Followed by: step 18

18.
Equation: PIP2 → PIP3
Catalysed by: PI3K {active}
Followed by: step 19

19.
Equation: PDK-1 (PDPK1) → PDK-1 (PDPK1) {active}
Catalysed by: PIP3
Followed by: step 20

20.
Equation: AKT (AKT1) → AKT (AKT1) {active}
Catalysed by: PDK-1 (PDPK1) {active}

Participating genes (28): AKT1, CARM1, EGFR, EP300, ERBB2, ERBB3, ERBB4, ESR1, GRB2, GRIP1, HRAS, IL6, IL6R, JAK1, JAK2, JAK3, LRPPRC, MAP2K1, MAP2K2, MAPK1, MAPK3, PDPK1, PIK3CA, PIK3R1, RAF1, SHC1, SOS1, STAT3